Blue pigment
KEGG compound C16152
Also called: Nicotine blue; (E)-2,2',5,5'-Tetrahydroxy-6H,6'H-[3,3'-bipyridinylidene]-6,6'-dione

## Properties
  Formula: C10H6N2O6
  Exact mass: 250.0226
  Mol weight: 250.16

## Reactions
  2 2,3,6-Trihydroxypyridine + 2 Oxygen <=> Blue pigment + 2 Hydrogen peroxide (R07948)
  3,3'-Bipyridine-2,2',5,5',6,6'-hexol + NAD+ <=> Blue pigment + NADH + H+ (R10131, EC 1.1.1.328)
  3,3'-Bipyridine-2,2',5,5',6,6'-hexol + NADP+ <=> Blue pigment + NADPH + H+ (R10132, EC 1.1.1.328)

## Pathways
  Nicotinate and nicotinamide metabolism (map00760)
  Microbial metabolism in diverse environments (map01120)

## Cross-references
  PubChem: 47205462
  ChEBI: 80355
  J-GLOBAL: J2.486.577K
